A KEGG ortholog group

Pathways:
* Quorum sensing (map02024)

Functional classification:
* KEGG Orthology (KO) > Brite Hierarchies > Protein families: signaling and cellular processes > Secretion system
* Secretion system > Type IV secretion system > Trb secretion system protein

The ortholog described above: type IV secretion system protein TrbH
KEGG ortholog K20267
Symbol: trbH

Cross-references:
* TC: 3.A.7.4

References:
* Alt-Morbe J et al. The conjugal transfer system of Agrobacterium tumefaciens octopine-type Ti plasmids is closely related to the transfer system of an IncP plasmid and distantly related to Ti plasmid vir genes. J Bacteriol 178:4248-57 (1996) PMID:8763954
